didymin
Homo sapiens, Comparative Toxicogenomics Database, MeSH C552234

Didymin results in decreased expression of protein:
- BCL2, CCNB1, CCND1, CDK4 (PMID 27899290)

Didymin results in decreased activity of protein:
- BACE1 (PMID 31194956)
- PTPN1 (PMID 30928401)

Didymin results in increased expression of protein:
- BAX, PEBP1 (PMID 27899290)

Didymin results in increased activity of protein:
- CASP3, CASP9 (PMID 27899290)

Didymin results in decreased phosphorylation of protein:
- MAPK1, MAPK3 (PMID 27899290)

Interactions in context:
- didymin inhibits the reaction [INS protein results in decreased phosphorylation of AKT1 protein] (PMID 30928401)
- didymin results in decreased expression of and results in decreased phosphorylation of AKT1 protein (PMID 27899290)
- locostatin inhibits the reaction [didymin results in decreased expression of and results in decreased phosphorylation of AKT1 protein] (PMID 27899290)
- didymin inhibits the reaction [APP protein alternative form results in increased expression of BACE1 protein] (PMID 31194956)
- locostatin inhibits the reaction [didymin results in increased expression of BAX protein] (PMID 27899290)
- locostatin inhibits the reaction [didymin results in decreased expression of BCL2 protein] (PMID 27899290)
- locostatin inhibits the reaction [didymin results in increased activity of CASP3 protein] (PMID 27899290)
- locostatin inhibits the reaction [didymin results in increased activity of CASP9 protein] (PMID 27899290)
- locostatin inhibits the reaction [didymin results in decreased expression of CCNB1 protein] (PMID 27899290)
- locostatin inhibits the reaction [didymin results in decreased expression of CCND1 protein] (PMID 27899290)
- locostatin inhibits the reaction [didymin results in decreased expression of CDK4 protein] (PMID 27899290)
- didymin inhibits the reaction [INS protein results in decreased phosphorylation of GSK3B protein] (PMID 30928401)
- didymin inhibits the reaction [INS protein results in decreased phosphorylation of IRS1 protein] (PMID 30928401)
- didymin inhibits the reaction [INS protein results in increased expression of PTPN1 protein] (PMID 30928401)
- locostatin inhibits the reaction [didymin results in decreased phosphorylation of MAPK1 protein] (PMID 27899290)
- locostatin inhibits the reaction [didymin results in decreased phosphorylation of MAPK3 protein] (PMID 27899290)
- locostatin inhibits the reaction [didymin results in increased expression of PEBP1 protein] (PMID 27899290)

Effects on cell and tissue processes:
- didymin results in decreased alditol:NADP+ 1-oxidoreductase activity (PMID 30928401)
- didymin results in increased apoptotic process, in Hep G2 Cells (PMID 27899290)
- locostatin inhibits the reaction [didymin results in increased apoptotic process], in Hep G2 Cells (PMID 27899290)
- didymin results in decreased cell population proliferation, in Hep G2 Cells (PMID 27899290)
- locostatin inhibits the reaction [didymin results in decreased cell population proliferation], in Hep G2 Cells (PMID 27899290)
- didymin inhibits the reaction [APP protein alternative form results in decreased cellular metabolic process], in PC12 Cells (PMID 31194956)
- didymin results in increased mitochondrial outer membrane permeabilization involved in programmed cell death, in Hep G2 Cells (PMID 27899290)
- didymin results in increased negative regulation of mitotic cell cycle, in Hep G2 Cells (PMID 27899290)
- didymin inhibits the reaction [tert-Butylhydroperoxide results in increased reactive oxygen species biosynthetic process], in Hep G2 Cells (PMID 30928401)
- didymin affects regulation of mitochondrial membrane potential, in Hep G2 Cells (PMID 27899290)
- didymin results in increased release of cytochrome c from mitochondria, in Hep G2 Cells (PMID 27899290)
- didymin results in decreased wound healing, spreading of cells, in Hep G2 Cells (PMID 27899290)
- locostatin inhibits the reaction [didymin results in decreased wound healing, spreading of cells], in Hep G2 Cells (PMID 27899290)
